A drug

Properties:
  Component: Dexamethasone, Dry distillation tar of defatting soybean (Glyteer)

Efficacy:
  Anti-inflammatory, Antipruritic

Class:
  Dermatological agent
  DG03243  Atopic dermatitis agent

Name of this drug: Dexamethasone and glyteer
KEGG drug D08733
Also called: Dexamethasone and dry distillation tar of defatting soybean; Glymesason (TN)

Classification:
  Therapeutic category of drugs in Japan > 2  Agents affecting individual organs > 26  Epidermides > 264  Analgesics, anti-itchings, astringents, anti-inflammatory agents > 2649  Others
  Drug groups > Dermatological agent > DG03243  Atopic dermatitis agent
  Topical steroids potency [br08317.html] > Classification in Japan

Comment:
  Therapeutic category: 2649
  Product: D08733<JP>

Cross-references:
  PubChem: 96025416
